EC 1.3.3.3: coproporphyrinogen oxidase (BRENDA) (part 4 of 7)

Specific activity:
- 0.0017 µmol/min/mg (wild type enzyme, for mesoporphyrinogen-VI, at 37°C); Homo sapiens [Gitter 2006]
- 0.002 µmol/min/mg; Nicotiana tabacum [Hsu 1970]
- 0.0049 µmol/min/mg (wild type enzyme, for coproporphyrinogen-III, at 37°C); Homo sapiens [Gitter 2006]
- 0.0051 µmol/min/mg (wild type enzyme, for harderoporphyrinogen, at 37°C); Homo sapiens [Gitter 2006]
- 0.007 µmol/min/mg; Saccharomyces cerevisiae [Poulson 1974]
- 0.009 µmol/min/mg; Rattus sp. [Sorianello 2000]
- 0.00925 µmol/min/mg (unpurified enzyme, at pH 7.6 and 25°C); Saccharomyces cerevisiae [Labbe 1997]
- 0.06 µmol/min/mg; Mus musculus [Bogard 1989]
- 0.07 µmol/min/mg; Homo sapiens [Martasek 1997]
- 0.08483 µmol/min/mg (purified enzyme, at pH 7.6 and 25°C); Saccharomyces cerevisiae [Labbe 1997]
- 0.12 µmol/min/mg; Bos taurus [Yoshinaga 1980a]
- 0.26 µmol/min/mg; Homo sapiens [Medlock 1996]
- 0.28 µmol/min/mg; Mus musculus [Kohno 1996]
- 0.3 µmol/min/mg; Mus musculus [Yoshinaga 1997]
- 0.375 µmol/min/mg; Rattus sp. [Battle 1965]
- 0.7 µmol/min/mg; Bos taurus [Yoshinaga 1997]
- 0.72 µmol/min/mg; Bos taurus [Kohno 1993]
- 117.5 µmol/min/mg (purified recombinant enzyme); Glycine max [Santana 2002]
- 37.5 µmol/min/mg (purified recombinant wild-type and selenomethinonine enzymes); Escherichia coli [Macieira 2003]

Function:
- active-site models for substrate binding by coproporphyrinogen oxidase, overview. The invariant amino acids aspartate 400, arginine 262, and arginine 401 are essential for significant catalytic activity; Homo sapiens, Saccharomyces cerevisiae [Lash 2010]
- hereditary coproporphyria is a disorder due to the reduced activity of coproporphyrinogen III oxidase, and is an autosomal dominant disease classified as acute hepatic porphyria, overview; Homo sapiens [Aurizi 2009]
- model for the active site, overview; Gallus gallus [Lash 2010]
- overexpression of hemH, but not hemF or the aminolevulinic acid synthase encoding hemA, modestly increases the cellular heme content, which is apparently insufficient to increase activity of endogenous peroxidase and cytochrome P450 enzyme activities. Overexpression of all three genes increases the cellular accumulation of porphyrin intermediates suggesting regulatory mechanisms operating in the final steps of the fungal heme biosynthesis pathway; Aspergillus niger [Franken 2013]
- the active site of the enzyme involved in the second step of decarboxylation is encoded in exon 6. Aspartic acid at position 400 can be a prerequisite for dimerization of enzyme CPOX; Homo sapiens [Kim 2013]
- malfunction (enzyme knockout leads to necrotic spots on developing leaves. The enzyme defect decreases the chlorophyll content by disrupting tetrapyrrole biosynthesis and enhances resistance to Phytophthora sojae); Glycine max [Ma 2020]
- malfunction (partial deficiency of the enzyme coproporphyrinogen oxidase (CPOX) causes hereditary coproporphyria (HCP), an autosomal dominant-inherited disease of heme biosynthesis. Patients suffering HCP show 50% of normal activity and those with the rare autosomal recessive harderoporphyria accumulate harderoporphyrinogen, an intermediate porphyrin of the CPOX reaction. As only patients with mutation K404E in this region develop harderoporphyria, the K404E mutation leads to diminishment of the second step of the decarboxylation reaction during the conversion of coproporphyrinogen to protoporphyrinogen, implying that the active site of the enzyme involved in the second step of decarboxylation is encoded in exon 6); Homo sapiens [Kim 2013]
- malfunction (spontaneous lesion formation mutant lin2-2. The lin2-2 mutation confers growth inhibition, enhanced powdery mildew resistance, and powdery mildew (Golovinomyces cichoracearum strain UCSC1)-induced cell death, as well as spontaneous cell death dependent on salicylic acid, in Arabidopsis thaliana, phenotye, detailed overview. The lin2-2 mutant also displays enhanced resistance to Hyaloperonospora arabidopsidis Noco2, and lin2-2 mutants exhibit enhanced ethylene-induced senescence. The edr1 mutation enhances the lin2-2 phenotype); Arabidopsis thaliana [Guo 2013]
- malfunction (the lethal phenotype of deletion of hemF can be remediated by heme supplementation confirming that Aspergillus niger is capable of hemin uptake. The hemF gene deletion mutant shows an extremely impaired growth even with hemin supplementation which can be slightly improved by media modifications and the use of hemoglobin as heme source. The hyphae of the mutant strains display pinkish coloration and red autofluorescence under UV indicative of cellular porphyrin accumulation. The mutant shows accumulation of specific porphyrins, thereby confirming the function of the protein in heme biosynthesis. Gene hemF deletion strain displays a specific pigmented phenotype due to coproporphyrinogen III accumulation. Phenotypes, overview); Aspergillus niger [Franken 2013]
- malfunction (the lin2-2 mutant exhibits enhanced ethylene-induced senescence. Additionally, the chlorophyll level is significantly lower in lin2-2 than in the wild type when treated with ethylene for 3 days); Arabidopsis thaliana [Guo 2013]
- malfunction plants carrying enzyme mutant alleles show defects in gametophyte development, including nonviable pollen and embryo sacs with unfused polar nuclei. Improper differentiation of the central cell leads to defects in endosperm development. Consequently, embryo development is arrested at the globular stage; Arabidopsis thaliana [Pratibha 2017]
- metabolism (CPO catalyzes the oxidative decarboxylation of coproporphyrinogen III to form protoporphyrinogen IX in heme biosynthesis and is shared in chlorophyll biosynthesis in photosynthetic organisms. HemF plays an essential role under aerobic growth the photosynthetic organism, overview); Synechocystis sp. [Goto 2010]
- metabolism (CPOX is a mitochondrial enzyme in the heme biosynthetic pathway that catalyzes the conversion of coproporphyrinogen III to protoporphyrinogen IX); Homo sapiens [Aurizi 2009]
- metabolism (LIN2 encodes coproporphyrinogen III oxidase, CPO, a key enzyme of the tetrapyrrole biosynthesis pathway); Arabidopsis thaliana [Guo 2013]
- metabolism (coproporphyrinogen III oxidase, CPO, is the sixth enzyme within the heme biosynthesis pathway, and is responsible for the oxidative decarboxylation of coproporphyrinogen III to protoporphyrinogen IX. Heme biosynthesis pathway, overview); Aspergillus niger [Franken 2013]
- metabolism (coproporphyrinogen oxidase (CPO) is an enzyme involved in the heme pathway responsible for the conversion of 5-aminolevulinic acid into protoporphyrin IX, coproporphyrinogen oxidase (CPO) is the sixth enzyme in the cascade); Homo sapiens, Mus musculus [Anand 2017]
- metabolism (oxygen-dependent coproporphyrinogen III oxidase catalyzes the sequential decarboxylation of the propionate substituents present on the A and B rings of coproporphyrinogen III in the heme biosynthetic pathway); Saccharomyces cerevisiae [Silva 2011]
- metabolism (porphyrinogen derivative metabolis pathway, overview); Gallus gallus [Lash 2010]
- metabolism (separation of uroporphyrinogen decarboxylase, URO-D, EC 4.1.1.37, associated with the cytoplasm, and coproporphyrinogen oxidase, CPO, found in the mitochondria. They show in vitro competitive action of both on the same diacetate porphyrinogen substrate provides additional perspectives on the potential existence of abnormal pathways for heme biosynthesis. Porphyrinogen 3,3'-[13,17-bis(carboxymethyl)-3,8,12,18-tetramethyl-5,10,15,20,22,24-hexahydroporphyrin-2,7-diyl]dipropanoic acid is a reasonable substrate for URO-D but appears to be a comparatively poor substrate for CPO); Homo sapiens [Lash 2011]
- metabolism (the enzyme is required for heme biosynthesis); Mus musculus [Modis 2019]
- metabolism (the enzyme plays an important role in the biosynthesis of tetrapyrrole and light-dependent-defense in soybean); Glycine max [Ma 2020]
- physiological function (CPOX is a mitochondrial enzyme in the heme biosynthetic pathway that catalyzes the conversion of coproporphyrinogen III to protoporphyrinogen IX); Homo sapiens [Aurizi 2009]
- physiological function (coproporphyrinogen oxidase (CPO) is a rate-limiting enzyme in the heme pathway responsible for the conversion of coproporphyrinogen III into protoporphyrin IX); Mus musculus [Anand 2017]
- physiological function (coproporphyrinogen oxidase (CPO) is a rate-limiting enzyme in the heme pathway responsible for the conversion of coproporphyrinogen III into protoporphyrin IX. The efficacy of photodynamic therapy for epithelial cancers is increased when photodynamic therapy is combined with calcitriol (Vit D), a form of differentiation therapy, underlying mechanism, overview. Differentiation therapy is associated with upregulation of C/EBPs, CPO gene expression, and PpIX production in tumors in vivo. Differentiation-promoting agents are known to upregulate CCAAT-enhancer binding proteins (C/EBPs), powerful regulators of cellular differentiation, and coproporphyrinogen oxidase (CPO). Cooperative interactions between regularly spaced C/EBP sites appear critical for CPO transcriptional regulation by differentiation therapy, mechanistic rationale for DT/PDT combination therapy for cancer); Homo sapiens [Anand 2017]
- physiological function (in filamentous fungi, enzyme CPO functions as a regulatory step preventing hazardous levels of intracellular heme); Aspergillus niger [Franken 2013]

Expression:
- down-regulated (addition of NaHS suppresses enzyme promoter activity); Mus musculus [Modis 2019]
- up-regulated (cystathionine gamma-lyase deficient mice exhibit elevated enzyme expression in the liver); Mus musculus [Modis 2019]
- up-regulated (enzyme expression is induced by 5-fluorouracil); Homo sapiens [Maytin 2018]
- up-regulated (in subcutaneous A431 tumors in mice, pretreatment with vitamin D induces the expression of CCAAT-enhancer binding proteins (C/EBPbeta) isoforms, and of coproporphyrinogen oxidase (CPO). Vitamin D leads to strong accumulation of protoporphyrinogen-IX, PpIX. The murine CPO gene upstream region contains many competent C/EBP binding sites, analysis of C/EBPbeta and enzyme CPO interaction analysis, binding site analysis, overview. All C/EBP sites in murine CPO are asymmetric, with wide divergence between the two half-sites, fifteen functional C/EBP binding motifs in the mCPO promoter are found); Mus musculus [Anand 2017]
- up-regulated (pretreatment with vitamin D induces the expression of CCAAT-enhancer binding proteins (C/EBPbeta) isoforms, and of coproporphyrinogen oxidase (CPO). Vitamin D leads to strong accumulation of protoporphyrinogen-IX, PpIX. When MEL cells are incubated in 1% DMSO, large amounts of porphyrins are produced and under these conditions C/EBPbeta expression is upregulated. Concurrently, CPO expression is increased at both mRNA and protein levels, and higher levels of protoporphyrinogen-IX are generated in response to exogenously added 5-aminolevulic acid. LNCaP carcinoma lines respond to calcitriol with increases in enzyme CPO and protoporphyrinogen-IX levels concurrently. The human CPO gene upstream region contains many competent C/EBP binding sites, analysis of C/EBPbeta and enzyme CPO interaction analysis, binding site analysis, overview. Eighteen functional C/EBP binding motifs in the mCPO promoter are found, all are predicted to bind C/EBPs with moderate or higher affinity); Homo sapiens [Anand 2017]

Localisation:
- PfCPO does not carry an obvious N-terminal leader targeting sequence, subcellular localization study, overview. No measurable activity in the solubilized parasite membrane fraction; Plasmodium falciparum [Nagaraj 2010]
- no activity in mitochondria; Glycine max [Santana 2002]
- no activity in mitochondrion and cytosol; Arabidopsis thaliana [Santana 2002]
- no localization in the mitochondrion; Plasmodium falciparum [Nagaraj 2010]
- chloroplast; Arabidopsis thaliana, Glycine max [Santana 2002, Guo 2013, Ma 2020]
- cytosol; Saccharomyces cerevisiae, Plasmodium falciparum, Homo sapiens, Mus musculus [Camadro 1986, Nagaraj 2010, Labbe 1997, Anand 2017]
- cytosol (exclusively); Plasmodium falciparum [Nagaraj 2010]
- etioplast; Glycine max [Santana 2002]
- mitochondrion; Mus musculus, Bos taurus, Rattus sp., Saccharomyces cerevisiae, Nicotiana tabacum, Homo sapiens, Gallus gallus, Aspergillus niger, Arabidopsis thaliana [Yoshinaga 1997, Kohno 1993, Battersby 1980, Kardish 1980, Elder 1978c, Poulson 1974, Hsu 1970, Battle 1965, Wiman 2002, Cooper 2005a, Stephenson 2007a, Wang 2008, Aurizi 2009, Lash 2010, Lash 2011, Franken 2013, Pratibha 2017, Stephenson 2007b, Lambie 2018, Modis 2019, Maytin 2018, Loskove 2019, Moghe 2019]
- mitochondrion (CPX2); Zea mays [Williams 2006]
- mitochondrion (highest recovery of enzyme activity by digitonin treatment of mitochondria); Rattus sp. [Elder 1978a]
- mitochondrion (human enzyme is imported in isolated rat mitochondria, heme inhibits the mitochondrial import of the enzyme completely at 0.02 mM concentration); Homo sapiens [Susa 2002]
- mitochondrion (in digitonin-treated mitochondria from animals exposed to hexachlorobenzene, coproporphyrinogen oxidase is free in the mitochondrial intermembrane space, whereas in normal mitochondria, 30%-50% remain anchored to the inner membrane); Rattus norvegicus [Sopena 2008]
- mitochondrion (located within intermembrane space); Rattus sp., Bos taurus [Sorianello 2000, Yoshinaga 1997, Grandchamp 1978, Elder 1978a]
- plastid (CPX1); Zea mays [Williams 2006]

Source tissue:
- intermediate cell mass; Danio rerio [Hanaoka 2006]
- not in seeds, expression analysis, overview; Arabidopsis thaliana [Guo 2013]
- A-431 cell; Mus musculus [Anand 2017]
- anther; Arabidopsis thaliana [Pratibha 2017]
- blood; Homo sapiens [Akagi 2006]
- cell culture; Escherichia coli, Mus musculus, Saccharomyces cerevisiae, Euglena gracilis, Cereibacter sphaeroides, Bradyrhizobium japonicum, Chromatium sp. [Narita 1999, Kohno 1993, Camadro 1986, Robinson 1985, Seehra 1983, Keithly 1983, Poulson 1974, Tait 1976, Tait 1972, Mori 1972, Miyake 1968]
- cell culture (copper-responsive expression of mRNA); Chlamydomonas reinhardtii [Hill 1995]
- cell culture (expression of oxygen-independent and oxygen-dependent enzymes); Escherichia coli [Troup 1995]
- cotyledon; Arabidopsis thaliana [Guo 2013]
- embryo; Danio rerio [Qian 2005, Hanaoka 2006]
- endosperm; Arabidopsis thaliana [Pratibha 2017]
- erythrocyte; Gallus gallus, Homo sapiens, Danio rerio [Jones 2002, Gross 2002, Jones 1997, Al-Hazimi 1987, Jackson 1976, Al-Hazimi 1976, Lash 2002a, Lash 2002b, Jones 2004, Qian 2005, Lash 2010, Lash 2011]
- erythroleukemia cell; Mus musculus [Kohno 1993]
- flower; Arabidopsis thaliana, Glycine max [Guo 2013, Ma 2020]
- fruit (higher enzyme expression in spongy tissue caused by internal breakdown); Mangifera indica [Vasanthaiah 2006]
- gametophyte; Arabidopsis thaliana [Pratibha 2017]
- heart; Rattus sp. [Kardish 1980]
- hematopoietic cell; Danio rerio [Qian 2005]
- hypha; Aspergillus niger [Franken 2013]
- inflorescence; Arabidopsis thaliana [Pratibha 2017]
- leaf; Nicotiana tabacum, Vigna radiata var. radiata, Lotus japonicus, Arabidopsis thaliana [Mock 1999, Hsu 1970, Santana 2002, Guo 2013, Pratibha 2017]
- leaf (high expression); Glycine max [Ma 2020]
- liver; Rattus sp., Mus musculus, Bos taurus, Homo sapiens [Sorianello 2000, Yoshinaga 1997, Kohno 1993, Bogard 1989, Li 1986, Yoshinaga 1980a, Yoshinaga 1980b, Battersby 1980, Kardish 1980, Grandchamp 1978, Elder 1978a, Elder 1978b, Elder 1978c, Battle 1965, Susa 2002, Li 2009, Modis 2019]
- LNCaP cell; Homo sapiens [Sinha 2006, Anand 2017]
- lung; Rattus sp. [Kardish 1980]
- lymphocyte; Homo sapiens [Gross 2002, Wang 2008]
- MEL cell; Homo sapiens [Anand 2017]
- not detected in roots and seedlings; Arabidopsis thaliana [Pratibha 2017]
- plant ovule; Arabidopsis thaliana [Pratibha 2017]
- pod; Glycine max [Ma 2020]
- pollen; Arabidopsis thaliana [Pratibha 2017]
- prostate cancer cell; Homo sapiens [Sinha 2006]
- root; Arabidopsis thaliana, Glycine max [Santana 2002, Guo 2013, Ma 2020]
- root nodule (highest expression); Glycine max [Ma 2020]
- seed developing seed; Arabidopsis thaliana [Pratibha 2017]
- seedling; Zea mays [Williams 2006]
- silique; Arabidopsis thaliana [Guo 2013, Pratibha 2017]
- spleen (highest specific activity); Rattus sp. [Kardish 1980]
- stem; Arabidopsis thaliana, Glycine max [Pratibha 2017, Ma 2020]
- vascular endothelial cell; Danio rerio [Qian 2005]

References:
[Sorianello 2000] Sorianello, E.M.; Mazzetti, M.B. Function and structure of rat hepatic coproporphyrinogen oxidase (2000), Comp. Biochem. Physiol. B, 127, 155-164.
[Jones 2002] Jones, M.A.; He, J.; Lash, T.D. Kinetic studies of novel di- and tri-propionate substrates for the chicken red blood cell enzyme coproporphyrinogen oxidase (2002), J. Biochem., 131, 201-205.
[Gross 2002] Gross, U.; Puy, H.; Kuhnel, U.; Meissauer, U.; Deybach, J.C.; Jacob, K.; Martasek, P.; Nordmann, Y.; Doss, M.O. Molecular, immunological, enzymatic and biochemical studies of coproporphyrinogen oxidase deficiency in a family with hereditary coproporphyria (2002), Cell. Mol. Biol., 48, 49-55.
[Mock 1999] Mock, H.P; Heller, W.; Molina, A.; Neubohn, B.; Sandermann, H.; Grimm, B. Expression of uroporphyrinogen decarboxylase or coproporphyrinogen oxidase antisense RNA in tobacco induces pathogen defense responses conferring increased resistance to tobacco mosaic virus (1999), J. Biol. Chem., 274, 4231-4238.
[Narita 1999] Narita, S.; Taketani, S.; Inokuchi, H. Oxidation of protoporphyrinogen IX in Escherichia coli is mediated by the aerobic coproporphyrinogen oxidase (1999), Mol. Gen. Genet., 261, 1012-1020.
[Martasek 1997] Martasek, P.; Camadro, J.M.; Raman, R.S.; Lecomte, M.C.; Le Caer, J.P.; Demeler, B.; Grandchamp, B.; Labbe, P. Human coproporphyrinogen oxidase. Biochemical characterization of recombinant normal and R231W mutated enzymes expressed in E. coli as soluble, catalytically active homodimers (1997), Cell. Mol. Biol., 43, 47-58.
[Yoshinaga 1997] Yoshinaga, T. Purification and properties of coproporphyrinogen III oxidase from bovine liver (1997), Methods Enzymol., 281, 355-367.
[Jones 1997] Jones, M.A.; Hamilton, M.L.; Lash, T.D. Effect of covalent modification on coproporphyrinogen oxidase from chicken red blood cells (1997), Prep. Biochem. Biotechnol., 27, 47-57.
[Medlock 1996] Medlock, A.E.; Dailey, H.A. Human coproporphyrinogen oxidase is not a metalloprotein (1996), J. Biol. Chem., 271, 32507-32510.
[Kohno 1993] Kohno, H.; Furukawa, T.; Yoshinaga, T.; Tokunaga, R.; Taketani, S. Coproporhyrinogen oxidase. Purification, molecular cloning, and induction of mRNA during erythroid differentiation (1993), J. Biol. Chem., 268, 21359-21363.
[Kohno 1996] Kohno, H.; Furukawa, T.; Tokunaga, R.; Taketani, S.; Yoshinaga, T. Mouse coprophorphyrinogen oxidase is a copper-containing enzyme: expression in E. coli and site-directed mutagenesis (1996), Biochim. Biophys. Acta, 1292, 156-162.
[Hill 1995] Hill, K.L.; Merchant, S. Coordinate expression of coproporphyrinogen oxidase and cytochrome c6 in the green alga Chlamydomonas reinhardtii in response to changes in copper availability (1995), EMBO J., 14, 857-865.
[Troup 1995] Troup, B.; Hungerer, C.; Jahn, D. Cloning and characterization of the Escherichia coli hemN gene encoding the oxygen-independent coproporphyrinogen III oxidase (1995), J. Bacteriol., 177, 3326-3331.
[Bogard 1989] Bogard, M.; Camadro, J.M.; Labbe, P. Purification and properties of mouse liver coproporphyrinogen oxidase (1989), Eur. J. Biochem., 181, 417-421.
[Al-Hazimi 1987] Al-Hazimi, H.M.G.; Jackson, A.H.; Knight, D.W.; Lash, T.D. Synthetic and biosynthetic studies of porphyrins. Part 7. The Action of coproporphyrinogen oxidase on coproporphyrinogen-IV: Syntheses of protoporphyrin-XII, mesoporphyrin XIII, and related tricarboxylic porphyrins (1987), J. Chem. Soc. Perkin Trans. I, 1987, 265-276.
[Li 1986] Li, F.; Lim, C.K.; Peters, T.J. A high-performance-liquid-chromatographic method for the assay of coproporphyrinogen oxidase activity in rat liver (1986), Biochem. J., 239, 481-484.
[Camadro 1986] Camadro, J.M.; Chambon, H.; Jolles, J.; Labbe, P. Purification and properties of coproporphyrinogen oxidase from yeast Saccharomyces cerevisiae (1986), Eur. J. Biochem., 156, 579-587.
[Robinson 1985] Robinson, J.A.; McDonald, E.; Battersby, A.R. Biosynthesis of porphyrins and related macrocycles. Part 25. Synthesis of analogues of coproporphyrinogen-III and studies of their interaction with coproporphyrinogen-III oxidase from Euglena gracilis (1985), J. Chem. Soc. Perkin Trans. I, 1985, 1699-1709.
[Seehra 1983] Seehra, J.S.; Jordan, P.M.; Akhtar, M. Anaerobic and aerobic coproporphyrinogen III oxidases of Rhodopseudomonas spheroids. Mechanism and stereochemistry of vinyl group formation (1983), Biochem. J., 209, 709-718.
[Keithly 1983] Keithly, J.H.; Nadler, K.D. Protoporphyrin formation in Rhizobium japonicum (1983), J. Bacteriol., 154, 838-845.
[Yoshinaga 1980a] Yoshinaga, T.; Sano, S. Coproporphyrinogen oxidase. I. Purification, properties, and activation by phospholipids (1980), J. Biol. Chem., 255, 4722-4726.
[Yoshinaga 1980b] Yoshinaga, T.; Sano, S. Coproporphyrinogen oxidase. II. Reaction mechanism and role of tyrosine residues on the activity (1980), J. Biol. Chem., 255, 4727-4731.
[Battersby 1980] Battersby, A.R.; Hamilton, A.D.; McDonald, E.; Mombelli, L.; Wong, Q.H. Biosynthesis of porphyrins and related macrocycles. Part 13. Structure of the protopophyrin isomer derived from coproporphyrinogen IV by the action of beef-liver coproporphyrinogenase: Synthesis of protoporphyrin XIII (1980), J. Chem. Soc. Perkin Trans. I, 1980, 1283-1289.
[Kardish 1980] Kardish, R.M.; Woods, J.S. Measurement of heme biosynthetic enzymes in mammalian tissues. II. Coproporphyrinogen oxidase (1980), J. Appl. Biochem., 2, 168-174.
[Grandchamp 1978] Grandchamp, B.; Phung, N.; Nordmann, Y. The mitochondrial localization of coproporphyrinogen III oxidase (1978), Biochem. J., 176, 97-102.
[Elder 1978a] Elder, G.H.; Evans, J.O. Evidence that the coproporphyrinogen oxidase activity of rat liver is situated in the intermembrane space of mitochondria (1978), Biochem. J., 172, 345-347.
[Elder 1978b] Elder, G.H.; Evans, J.O.; Jackson, J.R.; Jackson, A.H. Factors determining the sequence of oxidative decarboxylation of the 2- and 4-propionate substituents of coproporphyrinogen III by coproporphyrinogen oxidase in rat liver (1978), Biochem. J., 169, 215-223.
[Elder 1978c] Elder, G.H.; Evans, J.O. A radiochemical method for the measurement of coproporphyrinogen oxidase and the utilization of substrates other than coproporphyrinogen III by the enzyme from rat liver (1978), Biochem. J., 169, 205-214.
[Jackson 1976] Jackson, A.H.; Jones, D.M. Mesoporphyrinogen-VI: a substrate for coproporphyrinogen oxidase (1976), J. Chem. Soc. Chem. Commun., 1976, 322-323.
[Al-Hazimi 1976] Al-Hazimi, H.M.G.; Jackson, A.H.; Ryder, D.J. Specificity of coproporphyrinogen oxidase: Conversion of coproporphyrinogen-IV into protoporphyrin-XIII (1976), J. Chem. Soc. Chem. Commun., 1976, 188-189.
[Poulson 1974] Poulson, R.; Polglase, W.J. Aerobic and anaerobic coproporphyrinogenase activities in extracts from Saccharomyces cerevisiae. Purification and characterization (1974), J. Biol. Chem., 249, 6367-6371.
[Tait 1976] Tait, G.H. Coproporphyrinogenase activities in extracts of Rhodopseudomonas spheroids (1976), Biochem. J., 118, 28P-29P.
[Tait 1972] Tait, G.H. Coproporphyrinogenase activities in extracts of Rhodopseudomonas spheroids and Chromatium strain D (1972), Biochem. J., 128, 1159-1169.
[Mori 1972] Mori, M.; Sano, S. Studies on the formation of protoporphyrin IX by anaerobic bacteria (1972), Biochim. Biophys. Acta, 264, 252-262.
[Hsu 1970] Hsu, W.P.; Miller, G.W. Coproporphyrinogenase in tobacco (Nicotiana tabacum L.) (1970), Biochem. J., 117, 215-220.
[Miyake 1968] Miyake, S.; Sugimura, T. Coproporphyrinogenase in a respiration-deficient mutant of yeast lacking all cytochromes and accumulating coproporphyrin (1968), J. Bacteriol., 96, 1997-2003.
[Battle 1965] Battle, A.M.del C.; Benson, A.; Rimington, C. Purification and properties of coproporphyrinogenase (1965), Biochem. J., 97, 731-740.
[Lash 2002a] Lash, T.D.; Keck, A.S.; Mani, U.N.; Jones, M.A. Unprecedented overmetabolism of a porphyrinogen substrate by coproporphyrinogen oxidase (2002), Bioorg. Med. Chem. Lett., 12, 1079-1082.
[Lash 2002b] Lash, T.D.; Kaprak, T.A.; Shen, L.; Jones, M.A. Metabolism of analogues of coproporphyrinogen-III with modified side chains: implications for binding at the active site of coproporphyrinogen oxidase (2002), Bioorg. Med. Chem. Lett., 12, 451-456.
[Jones 2004] Jones, M.A.; Taneja, M.; Xu, Y.; Chung, W.; Stob, C.M.; Lash, T.D. An effective chromatographic separation of chicken red blood cell coproporphyrinogen oxidase and uroporphyrinogen decarboxylase, two enzymes in heme biosynthesis (2004), Bioorg. Med. Chem. Lett., 14, 5559-5564.
[Susa 2002] Susa, S.; Daimon, M.; Ono, H.; Li, S.; Yoshida, T.; Kato, T. Heme inhibits the mitochondrial import of coproporphyrinogen oxidase. Comments (2002), Blood, 100, 4678-4679.
[Macieira 2003] Macieira, S.; Martins, B.M.; Huber, R. Oxygen-dependent coproporphyrinogen-III oxidase from Escherichia coli: one-step purification and biochemical characterisation (2003), FEMS Microbiol. Lett., 226, 31-37.
[Wiman 2002] Wiman, A.; Floderus, Y.; Harper, P. Two novel mutations and coexistence of the 991C>T and the 1339C>T mutation on a single allele in the coproporphyrinogen oxidase gene in Swedish patients with hereditary coproporphyria (2002), J. Hum. Genet., 47, 407-412.
[Santana 2002] Santana, M.A.; Tan, F.C.; Smith, A.G. Molecular characterization of coproporphyrinogen oxidase from Glycine max and Arabidopsis thaliana (2002), Plant Physiol. Biochem., 40, 289-298.
[Cooper 2005a] Cooper, C.L.; Stob, C.M.; Jones, M.A.; Lash, T.D. Metabolism of pentacarboxylate porphyrinogens by highly purified human coproporphyrinogen oxidase: further evidence for the existence of an abnormal pathway for heme biosynthesis (2005), Bioorg. Med. Chem., 13, 6244-6251.
[Sinha 2006] Sinha, A.K.; Anand, S.; Ortel, B.J.; Chang, Y.; Mai, Z.; Hasan, T.; Maytin, E.V. Methotrexate used in combination with aminolaevulinic acid for photodynamic killing of prostate cancer cells (2006), Br. J. Cancer, 95, 485-495.
[Akagi 2006] Akagi, R.; Inoue, R.; Muranaka, S.; Tahara, T.; Taketani, S.; Anderson, K.E.; Phillips, J.D.; Sassa, S. Dual gene defects involving delta-aminolaevulinate dehydratase and coproporphyrinogen oxidase in a porphyria patient (2006), Br. J. Haematol., 132, 237-243.
[Qian 2005] Qian, F.; Zhen, F.; Ong, C.; Jin, S.W.; Meng Soo, H.; Stainier, D.Y.; Lin, S.; Peng, J.; Wen, Z. Microarray analysis of zebrafish cloche mutant using amplified cDNA and identification of potential downstream target genes (2005), Dev. Dyn., 233, 1163-1172.
[Hanaoka 2006] Hanaoka, R.; Katayama, S.; Dawid, I.B.; Kawahara, A. Characterization of the heme synthesis enzyme coproporphyrinogen oxidase (CPO) in zebrafish erythrogenesis (2006), Genes Cells, 11, 293-303.
[Vasanthaiah 2006] Vasanthaiah, H.K.; Ravishankar, K.V.; Shivashankara, K.S.; Anand, L.; Narayanaswamy, P.; Mukunda, G.; Prasad, T.G. Cloning and characterization of differentially expressed genes of internal breakdown in mango fruit (Mangifera indica) (2006), J. Plant Physiol., 163, 671-679.
[Gitter 2006] Gitter, S.J.; Cooper, C.L.; Friesen, J.A.; Jones, M.A. Investigation of the catalytic and structural roles of conserved histidines of human coproporphyrinogen oxidase using site-directed mutagenesis (2006), Med. Sci. Monit., 13, BR1-BR10.
[Williams 2006] Williams, P.; Hardeman, K.; Fowler, J.; Rivin, C. Divergence of duplicated genes in maize: evolution of contrasting targeting information for enzymes in the porphyrin pathway (2006), Plant J., 45, 727-739.
[Stephenson 2007a] Stephenson, J.R.; Stacey, J.A.; Morgenthaler, J.B.; Friesen, J.A.; Lash, T.D.; Jones, M.A. Role of aspartate 400, arginine 262, and arginine 401 in the catalytic mechanism of human coproporphyrinogen oxidase (2007), Protein Sci., 16, 401-410.
[Wang 2008] Wang, Y.; Gatti, P.; Sadilek, M.; Scott, C.R.; Turecek, F.; Gelb, M.H. Direct assay of enzymes in heme biosynthesis for the detection of porphyrias by tandem mass spectrometry. Uroporphyrinogen decarboxylase and coproporphyrinogen III oxidase (2008), Anal. Chem., 80, 2599-2605.
[Aurizi 2009] Aurizi, C.; Lupia Palmieri, G.; Barbieri, L.; Macri, A.; Sorge, F.; Usai, G.; Biolcati, G. Four novel mutations of the coproporphyrinogen III oxidase gene (2009), Cell. Mol. Biol., 55, 15-18.
[Sopena 2008] Sopena, Y.E.; Ferramola de Sancovich, A.M.; Sancovich, H.A. Hexachlorobenzene treatment on hepatic mitochondrial function parameters and intracellular coproporphyrinogen oxidase location (2008), Int. J. Toxicol., 27, 455-465.
[Li 2009] Li, T.; Woods, J.S. Cloning, expression, and biochemical properties of CPOX4, a genetic variant of coproporphyrinogen oxidase that affects susceptibility to mercury toxicity in humans (2009), Toxicol. Sci., 109, 228-236.
[Lash 2010] Lash, T.D.; Mani, U.N.; Keck, A.S.; Jones, M.A. Normal and abnormal heme biosynthesis. 6. Synthesis and metabolism of a series of monovinylporphyrinogens related to harderoporphyrinogen. Further insights into the oxidative decarboxylation of porphyrinogen substrates by coproporphyrinogen oxidase (2010), J. Org. Chem., 75, 3183-3192.
[Nagaraj 2010] Nagaraj, V.A.; Prasad, D.; Arumugam, R.; Rangarajan, P.N.; Padmanaban, G. Characterization of coproporphyrinogen III oxidase in Plasmodium falciparum cytosol (2010), Parasitol. Int., 59, 121-127.
[Goto 2010] Goto, T.; Aoki, R.; Minamizaki, K.; Fujita, Y. Functional differentiation of two analogous coproporphyrinogen III oxidases for heme and chlorophyll biosynthesis pathways in the cyanobacterium Synechocystis sp. PCC 6803 (2010), Plant Cell Physiol., 51, 650-663.
[Lash 2011] Lash, T.D.; Lamm, T.R.; Schaber, J.A.; Chung, W.H.; Johnson, E.K.; Jones, M.A. Normal and abnormal heme biosynthesis. Part 7. Synthesis and metabolism of coproporphyrinogen-III analogues with acetate or butyrate side chains on rings C and D. Development of a modified model for the active site of coproporphyrinogen oxidase (2011), Bioorg. Med. Chem., 19, 1492-1504.
[Silva 2011] Silva, P.J.; Ramos, M.J. Computational characterization of the substrate-binding mode in coproporphyrinogen III oxidase (2011), J. Phys. Chem. B, 115, 1903-1910.
[Guo 2013] Guo, C.Y.; Wu, G.H.; Xing, J.; Li, W.Q.; Tang, D.Z.; Cui, B.M. A mutation in a coproporphyrinogen III oxidase gene confers growth inhibition, enhanced powdery mildew resistance and powdery mildew-induced cell death in Arabidopsis (2013), Plant Cell Rep., 32, 687-702.
[Labbe 1997] Labbe, P. Purification and properties of coproporphyrinogen III oxidase from yeast (1997), Methods Enzymol., 281, 367-378.
[Franken 2013] Franken, A.C.; Werner, E.R.; Haas, H.; Lokman, B.C.; van den Hondel, C.A.; Ram, A.F.; de Weert, S.; Punt, P.J. The role of coproporphyrinogen III oxidase and ferrochelatase genes in heme biosynthesis and regulation in Aspergillus niger (2013), Appl. Microbiol. Biotechnol., 97, 9773-9785 .
[Kim 2013] Kim, D.H.; Hino, R.; Adachi, Y.; Kobori, A.; Taketani, S. The enzyme engineering of mutant homodimer and heterodimer of coproporphyinogen oxidase contributes to new insight into hereditary coproporphyria and harderoporphyria (2013), J. Biochem., 154, 551-559 .
[Anand 2017] Anand, S.; Rollakanti, K.R.; Brankov, N.; Brash, D.E.; Hasan, T.; Maytin, E.V. Fluorouracil enhances photodynamic therapy of squamous cell carcinoma via a p53-independent mechanism that increases protoporphyrin IX levels and tumor cell death (2017), Mol. Cancer Ther., 16, 1092-1101 .
[Pratibha 2017] Pratibha, P.; Singh, S.K.; Srinivasan, R.; Bhat, S.R.; Sreenivasulu, Y. Gametophyte development needs mitochondrial coproporphyrinogen III oxidase function (2017), Plant Physiol., 174, 258-275 .
[Stephenson 2007b] Stephenson, J.R.; Stacey, J.A.; Morgenthaler, J.B.; Friesen, J.A.; Lash, T.D.; Jones, M.A. Role of aspartate 400, arginine 262, and arginine 401 in the catalytic mechanism of human coproporphyrinogen oxidase (2007), Protein Sci., 16, 401-410 .
[Lambie 2018] Lambie, D.; Florkowski, C.; Sies, C.; Raizis, A.; Siu, W.K.; Towns, C. A case of hereditary coproporphyria with posterior reversible encephalopathy and novel coproporphyrinogen oxidase gene mutation c.863T>G (p.Leu288Trp) (2018), Ann. Clin. Biochem., 55, 616-619 .
[Modis 2019] Modis, K.; Ramanujam, V.; Govar, A.; Lopez, E.; Anderson, K.; Wang, R.; Szabo, C. Cystathionine-gamma-lyase (CSE) deficiency increases erythropoiesis and promotes mitochondrial electron transport via the upregulation of coproporphyrinogen III oxidase and consequent stimulation of heme biosynthesis (2019), Biochem. Pharmacol., 169, 113604 .
[Maytin 2018] Maytin, E.V.; Anand, S.; Riha, M.; Lohser, S.; Tellez, A.; Ishak, R.; Karpinski, L.; Sot, J.; Hu, B.; Denisyuk, A.; Davis, S.C.; Kyei, A.; Vidimos, A. 5-Fluorouracil enhances protoporphyrin IX accumulation and lesion clearance during photodynamic therapy of actinic keratoses A mechanism-based clinical trial (2018), Clin. Cancer Res., 24, 3026-3035 .
[Ma 2020] Ma, J.; Yang, S.; Wang, D.; Tang, K.; Feng, X.X.; Feng, X.Z. Genetic mapping of a light-dependent lesion mimic mutant reveals the function of coproporphyrinogen III oxidase homolog in soybean (2020), Front. Plant Sci., 11, 557 .
[Loskove 2019] Loskove, Y.; Yasuda, M.; Chen, B.; Nazarenko, I.; Cody, N.; Desnick, R.J. Acute hepatic porphyrias Identification of 46 hydroxymethylbilane synthase, 11 coproporphyrinogen oxidase, and 20 protoporphyrinogen oxidase novel mutations (2019), Mol. Genet. Metab., 128, 352-357 .
[Moghe 2019] Moghe, A.; Ramanujam, V.M.S.; Phillips, J.D.; Desnick, R.J.; Anderson, K.E. Harderoporphyria Case of lifelong photosensitivity associated with compound heterozygous coproporphyrinogen oxidase (CPOX) mutations (2019), Mol. Genet. Metab. Rep., 19, 100457 .